Eukaryotic translation initiation factor 5A-1-like (gene EIF5AL1, UniProt Q6IS14, HMDBP10822, locus 10q22.3); also called Eukaryotic initiation factor 5A isoform 1-like, eIF-5A-1-like, eIF-5A1-like

Organism: Homo sapiens
Location: Nucleus; Nucleus; Cytoplasm; Peripheral membrane protein; Endoplasmic reticulum membrane; Cytoplasmic side; nuclear pore complex
General function: Involved in RNA binding
Specific function: mRNA-binding protein involved in translation elongation. Has an important function at the level of mRNA turnover, probably acting downstream of decapping. Involved in actin dynamics and cell cycle progression, mRNA decay and probably in a pathway involved in stress response and maintenance of cell wall integrity. Functions as a regulator of apoptosis. Mediates effects of polyamines on neuronal process extension and survival. May play an important role in brain development and function, and in skeletal muscle stem cell differentiation
Domains: eIF-5a (PF01287)

Associated metabolites
Hypusine

Gene Ontology
Function: nucleic acid binding; binding; translation factor activity, nucleic acid binding; translation elongation factor activity; ribonucleoprotein binding; ribosome binding; rna binding
Process: regulation of translation; posttranscriptional regulation of gene expression; peptidyl-amino acid modification; regulation of translational termination; positive regulation of translational termination; regulation of translational elongation; positive regulation of translational elongation; translational frameshifting; peptidyl-lysine modification to hypusine; peptidyl-lysine modification; protein modification process; macromolecule modification; macromolecule metabolic process; regulation of gene expression; regulation of macromolecule metabolic process; regulation of metabolic process; regulation of biological process; biological regulation; metabolic process

References
PMID 15489334, PMID 19608861